MNXR165097: D-bornesitol epimerase

Reaction: 1D-1-O-methyl-myo-inositol (MNXM4260) = (-)-Quebrachitol (MNXM59522)
Mass and charge balanced.
Compounds:
- 1D-1-O-methyl-myo-inositol (MNXM4260; chebi:18427), C7H14O6, charge 0, SMILES CO[C@@H]1[C@H](O)[C@H](O)[C@@H](O)[C@H](O)[C@H]1O
- (-)-Quebrachitol (MNXM59522; chebi:111), C7H14O6, charge 0, SMILES CO[C@H]1[C@H](O)[C@@H](O)[C@H](O)[C@H](O)[C@H]1O
EC numbers: 5.1.3

The same reaction in each source database:
- MetaCyc RXN-20799 (D-bornesitol epimerase): D-bornesitol => L-quebrachitol
